Reaction: H(+) + pyruvate + NH4(+) + chloride = 3-chloro-D-alanine + H2O
Mass and charge balanced.

The same reaction in each source database:
- KEGG: 3-Chloro-D-alanine + H2O <=> Pyruvate + Hydrochloric acid + Ammonia
- MetaCyc: 3-chloro-D-alanine + H2O = pyruvate + ammonium + chloride + H+
- Rhea: 3-chloro-D-alanine + H2O = pyruvate + chloride + NH4(+) + H(+)
- SABIO-RK: H2O + 3-Chloro-D-alanine = Pyruvate + Cl- + NH3
- ModelSEED: NH3 + Pyruvate + H+ + Cl- = H2O + 3-Chloro-L-alanine
- ModelSEED: H2O + 3-Chloro-L-alanine = Pyruvate + H+ + Cl- + NH4+

Names: 3-chloro-D-alanine chloride-lyase (deaminating; pyruvate-forming); 3-chloro-L-alanine chloride-lyase (deaminating; pyruvate-forming); 3-chloro-D-alanine chloride-lyase (deaminating); 3-chloro-D-alanine chloride-lyase (deaminating, pyruvate-forming); 3-chloro-D-alanine dehydrochlorinase; 3-chloro-L-alanine chloride-lyase (deaminating; R01032; beta-chloro-D-alanine dehydrochlorinase; pyruvate-forming); D-serine ammonia-lyase
EC numbers: 4.3.1.18 (D-serine ammonia-lyase); 4.5.1.2 (3-chloro-D-alanine dehydrochlorinase)
Source identifiers: KEGG R01031, MetaCyc 3-CHLORO-D-ALANINE-DEHYDROCHLORINASE-RXN, Rhea 18873, SABIO-RK 1319, ModelSEED rxn05923, ModelSEED rxn43006
MetaNetX MNXR147143
